Organism: Escherichia coli K-12 MG1655
Source: EcoCyc 27.1

Steps:
1. glycerol + ATP => H+ + sn-glycerol 3-phosphate + ADP (EC 2.7.1.30)
   enzyme: glycerol kinase, encoded by glpK (b3926); cofactors: Mg2+; activated by ATP; inhibited by AMPPNP, sn-glycerol 3-phosphate (competitive), ADP (competitive), 5'-[p-(fluorosulphonyl)benzoyl]adenosine, AMPPNP (competitive), fructose 1,6-bisphosphate (noncompetitive), Enzyme IIAGlc (uncompetitive), glycerol, ADP (noncompetitive), fructose 1,6-bisphosphate (allosteric); Km ATP 8.4 µM, glycerol 4.9 µM, glycerol 10 µM, ATP 7.8 µM, ATP 4000 µM, glycerol 1.3 µM; evidence: experimental, PMID 5335908, 4575199, 2148683, 2826434, 5328677, 4934840, 3021201, 3036208, 9538005
2. a menaquinone + sn-glycerol 3-phosphate [in] => a menaquinol + glycerone phosphate [in] (EC 1.1.5.3; location: inner membrane (sensu Gram-negative Bacteria))
   enzyme: glycerol-3-phosphate dehydrogenase, anaerobic, encoded by glpC (b2243) + glpB (b2242) + glpA (b2241); cofactors: an iron-sulfur cluster, FAD, FMN; inhibited by 5,5'-dithio-bis-2-nitrobenzoate, p-chloromercuriphenylsulfonate; Km sn-glycerol 3-phosphate 339 µM; kcat sn-glycerol 3-phosphate 33.3 /s; evidence: experimental, PMID 6792201, 7576488
3. an ubiquinone + sn-glycerol 3-phosphate [in] => an ubiquinol + glycerone phosphate [in] (EC 1.1.5.3; location: inner membrane (sensu Gram-negative Bacteria))
   enzyme: aerobic glycerol 3-phosphate dehydrogenase, encoded by glpD (b3426); cofactors: FAD; activated by small regulatory membrane protein AzuC; inhibited by glycerone phosphate (competitive), 3-phospho-D-glycerate (competitive), D-glyceraldehyde 3-phosphate (competitive), 2-phosphoglycolate (competitive), 2-phospho-D-glycerate (competitive), phosphoenolpyruvate (competitive); Km sn-glycerol 3-phosphate 11400 µM, sn-glycerol 3-phosphate 4300 µM; evidence: experimental, PMID 18296637, 4557172, 340460
   follows step 1

Genes (5): glpK, glpC, glpB, glpA, glpD

This is the pathway glycerol degradation I

Identifier: PWY-4261
Pathway class: Glycerol Degradation
Part of: glycerol and glycerophosphodiester degradation
Linked pathways: glycerone phosphate -> gluconeogenesis I -> glycolysis I (from glucose 6-phosphate)
References: PMID 825019

Summary:
Glycerol uptake in bacteria is mediated by the glycerol diffusion facilitator, an integral membrane protein catalyzing the rapid equilibration of concentration gradients of glycerol across the cytoplasmic membrane. Intracellular glycerol is converted to sn-glycerol 3-phosphate by the enzyme glycerol kinase that uses ATP as phosphoryl donor. Glycerol-3-P is not a substrate of the glycerol diffusion facilitator and thus remains in the cell, where it is further metabolized. As a result, the driving force for the uptake of glycerol is generated by the phosphorylation of glycerol by glycerol kinase. 

While sn-glycerol 3-phosphate can not leave the cytoplasm, it can be imported into the cell by the GlpT transporter, a member of the major facilitator superfamily, that couples the import of glycerol-3-P into the cytoplasm to the export of inorganic phosphates from the cytoplasm to the periplasm [PMID 3522583, 12893936]. 

In Escherichia coli sn-glycerol 3-phosphate can be further metabolized to glycerone phosphate by either of two membrane-bound enzymes, depending on the growth conditions. The presumed role of this process is the salvage of glycerol and glycerol phosphates generated by the breakdown of phospholipids and triacylglycerol. Under aerobic conditions, a homodimeric aerobic glycerol-3-P dehydrogenase is produced, which can accept either oxygen or nitrate as the electron acceptor [PMID 340460]. Under anaerobic conditions, a different glycerol-3-P dehydrogenase is preferentially expressed. This heterotrimeric protein complex, which is encoded by the glpACB operon, channels the electrons from sn-glycerol 3-phosphate to either fumarate or nitrate [PMID 3286606].
